Iron-sulfur cluster biosynthesis in Rickettsia conorii (strain ATCC VR-613 / Malish 7)

Class: Cofactor biosynthesis

Member: Cysteine desulfurase IscS, gene iscS (RC0731), UniProt Q92HP1, EC 2.8.1.7
  (sulfur carrier)-H + L-cysteine = (sulfur carrier)-SH + L-alanine [RHEA:43892]
  Cofactors: pyridoxal 5'-phosphate
  Location: Cytoplasm
  Evidence for the pathway: by sequence model
